Pentose phosphate pathway in Tolumonas auensis (strain DSM 9187 / NBRC 110442 / TA 4)

Class: Carbohydrate degradation

Sub-pathway: D-ribose 5-phosphate from D-ribulose 5-phosphate (non-oxidative stage)
Step 1 of 1: Ribose-5-phosphate isomerase A, gene rpiA (Tola_2033), UniProt C4L7L6, EC 5.3.1.6
  aldehydo-D-ribose 5-phosphate = D-ribulose 5-phosphate [RHEA:14657]
  Function: Catalyzes the reversible conversion of ribose-5-phosphate to ribulose 5-phosphate.
  Evidence for the pathway: by sequence model
